MNXR194692: reaction in the MetaNetX namespace

Reaction: diphosphate + 4-methylpentanoyl-CoA + AMP = ATP + 4-methylpentanoate + CoA
Mass and charge balanced.

The same reaction in each source database:
- Rhea 66988: 4-methylpentanoate + ATP + CoA = 4-methylpentanoyl-CoA + AMP + diphosphate
